Possible Homo sapiens genes, matched automatically to the figure's text: ENDO1, MAL2, POR

Caption: Overview of catabolic pathways encoded by the T. sibiricus genome. Substrates utilized are in bold, enzymes and proteins identified on the genome are in blue, and energy-rich intermediate compounds are in red. Panels: A, utilization of carbohydrates; B, utilization of proteins; C, utilization of lipids; D, glycolysis (modified EM pathway); E, pyruvate degradation; F, formation of proton motive force coupled with ATP generation. Abbreviations: POR, pyruvate:ferredoxin oxidoreductase; VOR, 2-ketoisovalerate:ferredoxin oxidoreductase; IOR, indolepyruvate:ferredoxin oxidoreductase; KGOR, 2-ketoglutarate:ferredoxin oxidoreductase; SCS, succinyl-CoA synthetase; ACS, acetyl-CoA synthetase; AOR, aldehyde:ferredoxin oxidoreductases; GLK, ADP-dependent glucokinase; PGI, phosphoglucose isomerase; GPI, glucose-6-phosphate isomerase; PFK, ADP-dependent phosphofructokinase; FBA, fructose-1,6-bisphosphate aldolase; TIM, triosephosphate isomerase; GAPOR, glyceraldehyde-3-phosphate:ferredoxin oxidoreductase; GAPN, nonphosphorylating glyceraldehyde-3-phosphate dehydrogenase; PGM, phosphoglycerate mutase; PYK, pyruvate kinase; PGK, 3-phosphoglycerate kinase; GAPDH, glyceraldehyde-3-phosphate dehydrogenase; FBP, fructose-1,6-bisphosphatase; FDH, formate dehydrogenase; Fd(ox), oxidized ferredoxin; Fd(red), reduced ferredoxin; NSR, NADPH:S° oxidoreductase; CoASH, coenzyme A.
Paper: Metabolic Versatility and Indigenous Origin of the Archaeon Thermococcus sibiricus, Isolated from a Siberian Oil Reservoir, as Revealed by Genome Analysis  . Andrey V. Mardanov, et al. Appl Environ Microbiol. 2009 Jul;75(13):4580-4588. PMC2704819, F2
Pathway figure: Catabolic pathways encoded by the T
